MNXR123756: reaction in the MetaNetX namespace

Reaction: (5Z,8Z,11Z,14Z)-eicosatetraenoate + a reduced two electron carrier + O2 = (15R)-hydroxy-(5Z,8Z,11Z,13E)-eicosatetraenoate + Acceptor + H2O
Not balanced or not checked.
Compounds:
- (5Z,8Z,11Z,14Z)-eicosatetraenoate (MNXM1107770; chebi:32395), C20H31O2, charge -1, SMILES CCCCC/C=C\C/C=C\C/C=C\C/C=C\CCCC(=O)[O-]
- a reduced two electron carrier (MNXM36; metacycM:Donor-H2), H4*, charge 0, SMILES [H][*]([H])([H])[H]
- O2 (MNXM735438; chebi:15379), O2, charge 0, SMILES O=O
- (15R)-hydroxy-(5Z,8Z,11Z,13E)-eicosatetraenoate (MNXM734295; chebi:78837), C20H31O3, charge -1, SMILES CCCCC[C@@H](O)/C=C/C=C\C/C=C\C/C=C\CCCC(=O)[O-]
- Acceptor (MNXM8975; keggC:C00028)
- H2O (WATER; mnx:WATER), H2O, charge 0, SMILES [H]O[H]
EC numbers: 1.14.99

The same reaction in each source database:
- MetaCyc RXN66-487: arachidonate + dioxygen + a reduced two electron carrier => 15(R)-HETE + H2O + an oxidized electron carrier
